# High-throughput cluster 17
Organism: Saccharomyces cerevisiae S288C
Source: YHTP2008, clusters from affinity purification and mass spectrometry

Subunits:
- ACS2
- COF1
- ENO2
- FBA1
- FOL3
- GPM1
- HXK1
- HYP2
- PDC1
- PGK1
- TDH3
- TSA1
- YHR009C

Related known complex: eIF5A; Actin-associated proteins; phosphopyruvate hydratase complex